L-alanine degradation I

Source: MetaCyc pathway diagram

Processes:
1. ala <=> D-ala
   catalysed by: DadX (needs or is activated by PLP) (inhibited by L-cycloserine, 2-chloro-L-alanine, D-cycloserine, gly, glycyl-glycine); Alr (needs or is activated by PLP) (inhibited by D-cycloserine); VanT; alanine racemase (needs or is activated by PLP) (inhibited by phenylhydrazine, hydroxylamine)
2. H2O + an electron-transfer quinone [plasma membrane] + D-ala => ammonium + an electron-transfer quinol [plasma membrane] + pyruvate
   catalysed by: DadA

Identifier: ALADEG-PWY
